Lovastatin Drug Metabolism Action Pathway (SMP0142689, PW144357)

Organism: Homo sapiens
Category: Metabolite Pathway / Drug Action

Compounds and other labels in the diagram:
Lovastatin